Fatty acid recycling and degradation

Organism: Toxoplasma gondii ME49
Source: Library of Apicomplexan Metabolic Pathways (LAMP)

Enzymes:
- Alcohol dehydrogenase; EC Number: 1.1.1.1; Gene id: TGME49_311780
- Long-chain-3-hydroxyacyl-CoA dehydrogenase; EC Number: 1.1.1.211; Gene id: TGME49_232090; Protein localisation: Mitochondrion; Localisation data source: Previous publication
- 3-hydroxyacyl-CoA dehydrogenase; EC Number: 1.1.1.35; Gene id: TGME49_234570; Protein localisation: Apical (anterior vesicle); Cytosol; Posterior vesicle; Localisation data source: Apiloc
- Aldehyde dehydrogenase; EC Number: 1.2.1.3; Gene id: TGME49_264000
- Aldehyde dehydrogenase; EC Number: 1.2.1.3; Gene id: TGME49_288450
- Acyl-CoA oxidase; EC Number: 1.3.3.6; Gene id: TGME49_247500
- Acyl-CoA oxidase; EC Number: 1.3.3.6; Gene id: TGME49_315480
- Acetyl-CoA C-acyltransferase (3-oxoacyl-CoA thiolase); EC Number: 2.3.1.16; Gene id: TGME49_273740
- Acetyl-CoA C-acetyltransferase (acetoacetyl-CoA thiolase); EC Number: 2.3.1.9; Gene id: TGME49_301120; Protein localisation: Mitochondrion; Localisation data source: Previous publication
- Enoyl-CoA hydratase; EC Number: 4.2.1.17; Gene id: TGME49_202140
- Enoyl-CoA hydratase; EC Number: 4.2.1.17; Gene id: TGME49_242390
- Enoyl-CoA hydratase; EC Number: 4.2.1.17; Gene id: TGME49_310830
- Enoyl-CoA hydratase; EC Number: 4.2.1.17; Gene id: TGME49_317705
- Long-chain-fatty-acid-CoA-ligase; EC Number: 6.2.1.3; Gene id: Cytosol; Protein localisation: Previous publication
- Long-chain-fatty-acid-CoA-ligase; EC Number: 6.2.1.3; Gene id: TGME49_247760; Protein localisation: Mitochondrion; Localisation data source: Previous publication
- Long-chain-fatty-acid-CoA-ligase; EC Number: 6.2.1.3; Gene id: TGME49_297220
- Long-chain-fatty-acid-CoA-ligase; EC Number: 6.2.1.3; Gene id: TGME49_310080; Protein localisation: Cytosol; Localisation data source: Previous publication
- Long-chain-fatty-acid-CoA-ligase; EC Number: 6.2.1.3; Gene id: TGME49_310150; Protein localisation: Mitochondrion; Localisation data source: Previous publication

This pathway mainly shows the oxidation of fatty acids. The fatty acid oxidation takes place in mitochondria in animals. This is the reverse of fatty acid biosynthesis and utilises CoA as acyl carrier. The four main enzymes involved in the degradation of fatty acids are acyl-CoA oxidase (acyl-CoA dehydrogenase), Enoyl-CoA hydratase, 3-hydroxyacyl-CoA dehydrogenase and 3-oxoacyl-CoA thiolase. Each cycle of activities of these enzymes removes 2-carbon units in the form of acetyl-CoA. This cycle of activities can continue until the fatty acid chain is degraded to 4-carbon acetoacetyl-CoA. Acetoacetyl-CoA can then be cleaved to 2 acetyl-CoAs by the reverse action of the enzyme acetyl-CoA C-acetyltransferase.
This pathway may provide a carbon source in the form of acetyl-CoA for mitochondrial TCA cycle and other biosynthesis pathways. The enzymes acyl-CoA oxidase and 3-hydroxyacyl-CoA dehydrogenase are absent in Plasmodium falciparum. There is no biochemical evidence of this pathway taking place in P. falciparum and therefore not reconstructed in MPMP.

Sources and fates of metabolites:
- substrate Fatty acid, from Fatty acid biosynthesis in the apicoplast, Fatty acid elongation in the cytosol, Fatty acid elongation in the ER, Host
- product Acetyl-CoA, used in Fatty acid elongation in the cytosol, Fatty acid elongation in the ER, Fatty acid biosynthesis in the Apicoplast, Tricarboxylic acid (TCA) cycle
- substrate Alcohol, from ?
